L-glutamine--4-(methylsulfanyl)-2-oxobutanoate aminotransferase
Rhea reaction RHEA:30391

Enzyme classification: EC 2.6.1.117, L-glutamine--4-(methylsulfanyl)-2-oxobutanoate aminotransferase
Equation: 4-methylsulfanyl-2-oxobutanoate + L-glutamine = 2-oxoglutaramate + L-methionine
Left side:
- 4-methylsulfanyl-2-oxobutanoate [4-methylthio-2-oxobutanoate]: CHEBI:16723; formula C5H7O3S, charge -1; SMILES CSCCC(=O)C(=O)[O-]
- L-glutamine [L-glutamine zwitterion]: CHEBI:58359; formula C5H10N2O3, charge 0; SMILES NC(=O)CC[C@H]([NH3+])C(=O)[O-]
Right side:
- 2-oxoglutaramate: CHEBI:16769; formula C5H6NO4, charge -1; SMILES NC(=O)CCC(=O)C(=O)[O-]
- L-methionine [L-methionine zwitterion]: CHEBI:57844; formula C5H11NO2S, charge 0; SMILES CSCC[C@H]([NH3+])C(=O)[O-]
Reaction SMILES (left to right): CSCCC(=O)C(=O)[O-].NC(=O)CC[C@H]([NH3+])C(=O)[O-]>>NC(=O)CCC(=O)C(=O)[O-].CSCC[C@H]([NH3+])C(=O)[O-]
Status: approved, chemically balanced.
Cross-references: MetaCyc RXN-15650

Enzymes curated in Swiss-Prot (1 proteins, 1 organisms):
- Bacillus subtilis (strain 168): mtnE, L-glutamine--4-(methylsulfanyl)-2-oxobutanoate aminotransferase (O31665; experimental; PMID:12670965, PMID:24837359)

Literature: PMID:24837359, PMID:12670965
